artemisinic aldehyde (cpd24791) in ModelSEED biochemistry

formula C15H22O, charge 0, mass 218.0; SMILES C=C(C=O)[C@@H]1CC[C@@H](C)[C@@H]2CCC(C)=C[C@@H]21; InChIKey SVAPNGMAOHQQFJ-UNQGMJICSA-N

Synonyms: (+)-artemisinic aldehyde; 2-[(1R,4R,4aS,8aR)-4,7-dimethyl-1,2,3,4,4a,5,6,8a-octahydronaphthalen-1-yl]prop-2-enal; amporph-4,11-diene-12-al; artemisic aldehyde

KEGG C20308; MetaCyc CPD-7557; ChEBI 64688

Formed in:
- NADPH + O2 + H+ + artemisinic alcohol => 2 H2O + NADP + artemisinic aldehyde (rxn24581, EC 1.14.13.-)
- NADP + 2-cis,6-trans-Farnesol => NADPH + 3 H+ + artemisinic aldehyde (rxn35711, EC 1.1.1.71)
- NAD + 2-cis,6-trans-Farnesol => NADH + 3 H+ + artemisinic aldehyde (rxn35712, EC 1.1.1.71)
- NADP + 2-trans,6-trans-Farnesol => NADPH + 3 H+ + artemisinic aldehyde (rxn35732, EC 1.1.1.71)
- NAD + 2-trans,6-trans-Farnesol => NADH + 3 H+ + artemisinic aldehyde (rxn35733, EC 1.1.1.71)
- NADP + Presilphiperfolan-8beta-ol <=> NADPH + 3 H+ + artemisinic aldehyde (rxn35862, EC 1.1.1.71)
- NAD + Presilphiperfolan-8beta-ol <=> NADH + 3 H+ + artemisinic aldehyde (rxn35863, EC 1.1.1.71)
- NADP + Nerolidol => NADPH + 3 H+ + artemisinic aldehyde (rxn35916, EC 1.1.1.71)
- NAD + Nerolidol => NADH + 3 H+ + artemisinic aldehyde (rxn35917, EC 1.1.1.71)
- NADP + Drimenol <=> NADPH + 3 H+ + artemisinic aldehyde (rxn35922, EC 1.1.1.71)
- NAD + Drimenol <=> NADH + 3 H+ + artemisinic aldehyde (rxn35923, EC 1.1.1.71)
- NADP + (3R,6E)-Nerolidol => NADPH + 3 H+ + artemisinic aldehyde (rxn36082, EC 1.1.1.71)
- NAD + (3R,6E)-Nerolidol => NADH + 3 H+ + artemisinic aldehyde (rxn36083, EC 1.1.1.71)
- NADP + (2Z,6Z)-3,7,11-trimethyldodeca-2,6,10-trien-1-ol => NADPH + 3 H+ + artemisinic aldehyde (rxn36084, EC 1.1.1.71)
- NAD + (2Z,6Z)-3,7,11-trimethyldodeca-2,6,10-trien-1-ol => NADH + 3 H+ + artemisinic aldehyde (rxn36085, EC 1.1.1.71)
- NADP + (2E,6Z)-3,7,11-trimethyldodeca-2,6,10-trien-1-ol => NADPH + 3 H+ + artemisinic aldehyde (rxn36086, EC 1.1.1.71)
- NAD + (2E,6Z)-3,7,11-trimethyldodeca-2,6,10-trien-1-ol => NADH + 3 H+ + artemisinic aldehyde (rxn36087, EC 1.1.1.71)
- NADPH + Farnesoic acid => H2O + NADP + artemisinic aldehyde (rxn36442, EC 1.2.1.5)
- NADH + Farnesoic acid => H2O + NAD + artemisinic aldehyde (rxn36443, EC 1.2.1.5)
- NADPH + Pentadecylic acid => H2O + NADP + 6 H+ + artemisinic aldehyde (rxn36510, EC 1.2.1.5)
- NADH + Pentadecylic acid => H2O + NAD + 6 H+ + artemisinic aldehyde (rxn36511, EC 1.2.1.5)
- O2 + Reduced flavin + artemisinic alcohol <=> 2 H2O + H+ + Flavin + artemisinic aldehyde (rxn46437)
- O2 + artemisinic alcohol + reduced [NADPH--hemoprotein reductase] <=> 2 H2O + H+ + artemisinic aldehyde + oxidized [NADPH--hemoprotein reductase] (rxn50131)
- NAD + artemisinic alcohol <=> NADH + H+ + artemisinic aldehyde (rxn54917)
Consumed in:
- NADPH + O2 + artemisinic aldehyde => H2O + NADP + artemisinate (rxn22772, EC 1.14.13.-)
- NADPH + H+ + artemisinic aldehyde => NADP + (11R)-dihydroartemisinic aldehyde (rxn24583, EC 1.3.1.-, 1.3.1.92)
- NADH + H+ + artemisinic aldehyde => NAD + (11R)-dihydroartemisinic aldehyde (rxn37631, EC 1.1.1.-)
- O2 + Reduced flavin + artemisinic aldehyde <=> H2O + 2 H+ + Flavin + artemisinate (rxn42243)
- O2 + artemisinic aldehyde + reduced [NADPH--hemoprotein reductase] <=> H2O + 2 H+ + artemisinate + oxidized [NADPH--hemoprotein reductase] (rxn50132)
- H2O + NADP + artemisinic aldehyde => NADPH + 2 H+ + artemisinate (rxn54910)